rpl24 (ZFIN:ZDB-GENE-020419-25)
Organism: Danio rerio
Type: Gene Ontology causal activity model

Annotated activities:
- rpl24 acts causally upstream of or within chordate embryonic development [PMID 17183665]